Electron transport chain

Organism: Toxoplasma gondii ME49
Source: Library of Apicomplexan Metabolic Pathways (LAMP)

Enzymes:
- Glycerol-3-phosphate dehydrogenase; EC Number: 1.1.1.8; Gene id: TGME49_307570
- Glycerol-3-phosphate dehydrogenase; EC Number: 1.1.5.3; Gene id: TGME49_263730
- Malate:quinone oxidoreductase
- (Entry changed to 1.1.5.4)
- other listed genes: TGME49_288500
- Ubiquinol cytochrome c oxidoreductase bc1 complex; EC Number: 1.10.2.2; Gene id: TGME49_288750; Mitochondrial Complex: Cytochrome bc1 complex (Complex III)
- Ubiquinol cytochrome c oxidoreductase bc1 complex; EC Number: 1.10.2.2; Gene id: TGME49_320140; Mitochondrial Complex: Cytochrome bc1 complex (Complex III)
- Ubiquinol cytochrome c oxidoreductase bc1 complex; EC Number: 1.10.2.2; Gene id: TGME49_320220; Mitochondrial Complex: Cytochrome bc1 complex (Complex III)
- Flavoprotein subunit of succinate dehydrogenase; EC Number: 1.3.5.1; Gene id: TGME49_215590; Mitochondrial Complex: Succinate dehydrogenase (ubiquinone) complex (Complex II)
- Dihydroorotate dehydrogenase; EC Number: 1.3.5.2; Gene id: TGME49_210790
- Iron-sulfur centres of succinate dehydrogenase; EC Number: 1.3.99.1; Gene id: TGME49_215280; Mitochondrial Complex: Succinate dehydrogenase (ubiquinone) complex (Complex II)
- NAD(P)H dehydrogenase; EC Number: 1.6.5.3; Gene id: TGME49_209150
- NAD(P)H dehydrogenase; EC Number: 1.6.5.3; Gene id: TGME49_288830
- Cox11; EC Number: 1.9.3.1; Gene id: TGME49_202800; Mitochondrial Complex: Cytochrome c oxidase (Complex IV)
- Cox10; EC Number: 1.9.3.1; Gene id: TGME49_206310; Mitochondrial Complex: Cytochrome c oxidase (Complex IV)
- Cox4; EC Number: 1.9.3.1; Gene id: TGME49_209260; Mitochondrial Complex: Cytochrome c oxidase (Complex IV)
- Cox2; EC Number: 1.9.3.1; Gene id: TGME49_226590; Mitochondrial Complex: Cytochrome c oxidase (Complex IV)
- Cox15; EC Number: 1.9.3.1; Gene id: TGME49_228180; Mitochondrial Complex: Cytochrome c oxidase (Complex IV)
- Cox17; EC Number: 1.9.3.1; Gene id: TGME49_240550; Mitochondrial Complex: Cytochrome c oxidase (Complex IV)
- Cox19; EC Number: 1.9.3.1; Gene id: TGME49_254260; Mitochondrial Complex: Cytochrome c oxidase (Complex IV)
- Cox12; EC Number: 1.9.3.1; Gene id: TGME49_306390; Mitochondrial Complex: Cytochrome c oxidase (Complex IV)
- Cox2; EC Number: 1.9.3.1; Gene id: TGME49_310470; Mitochondrial Complex: Cytochrome c oxidase (Complex IV)
- Cox1; EC Number: 1.9.3.1; Gene id: Present in mitochondrial genome (see text above); Mitochondrial Complex: Cytochrome c oxidase (Complex IV)
- Cox3; EC Number: 1.9.3.1; Gene id: Present in mitochondrial genome (see text above); Mitochondrial Complex: Cytochrome c oxidase (Complex IV)
- ATP synthase alpha chain; EC Number: 3.6.3.14; Gene id: TGME49_204400; Mitochondrial Complex: ATP synthase (Complex V)
- ATP synthase delta subunit; EC Number: 3.6.3.14; Gene id: TGME49_226000; Mitochondrial Complex: ATP synthase (Complex V)
- ATP synthase gamma chain; EC Number: 3.6.3.14; Gene id: TGME49_231910; Mitochondrial Complex: ATP synthase (Complex V)
- ATP synthase lipid-binding protein (Fo-c subunit); EC Number: 3.6.3.14; Gene id: TGME49_249720; Mitochondrial Complex: ATP synthase (Complex V)
- ATP synthase subunit H; EC Number: 3.6.3.14; Gene id: TGME49_251470; Mitochondrial Complex: ATP synthase (Complex V)
- ATP synthase beta chain; EC Number: 3.6.3.14; Gene id: TGME49_261950; Mitochondrial Complex: ATP synthase (Complex V)
- ATP synthase subunit O; EC Number: 3.6.3.14; Gene id: TGME49_284540; Mitochondrial Complex: ATP synthase (Complex V)
- ATP synthase epsilon chain; EC Number: 3.6.3.14; Gene id: TGME49_314820; Mitochondrial Complex: ATP synthase (Complex V)
- ATP synthase Fo-a subunit; EC Number: 3.6.3.14; Gene id: Missing in annotation; Mitochondrial Complex: ATP synthase (Complex V)
- ATP synthase Fo-b subunit; EC Number: 3.6.3.14; Gene id: Missing in annotation; Mitochondrial Complex: ATP synthase (Complex V)
- Cytochrome c; EC Number: none; Gene id: TGME49_219750
- Cytochrome c; EC Number: none; Gene id: TGME49_229420
- Cytochrome c1; EC Number: none; Gene id: TGME49_246540; Mitochondrial Complex: Cytochrome bc1 complex (Complex III)
- Cytochrome b; EC Number: none; Gene id: Present in mitochondrial genome; Mitochondrial Complex: Cytochrome bc1 complex (Complex III)

A continuous supply of energy in the form of ATP is essential to the maintenance of life. In most eukaryotes, it is achieved by oxygen-dependent energy production and the mitochondrial electron transport chain plays a central role in ATP production. In higher eukaryotes, the electron transport chain comprises four integral membrane protein complexes namely, NADH:ubiquinone oxidoreductase (complex I), succinate:ubiquinone oxidoreductase (complex II), ubiquinol:cytochrome c oxidoreductase/ cytochrome bc1 complex (complex III) and cytochrome oxidase (complex IV). The electrons are transferred from NADH and succinate to oxygen through these series of enzymatic complexes of the inner mitochondrial membrane and oxygen is reduced to water. This releases energy and generates a proton gradient across mitochondrial membrane by pumping protons into the intermembrane space. The energy of oxidation of hydrogen is used to phosphorylate ADP into ATP. This ATP generation is catalysed by ATP synthase complex (complex V).
The conventional NADH:ubiquinone oxidoreductase multiprotein complex is absent in the genomes of both Plasmodium falciparum and Toxoplasma gondii. However, an alternative single gene NAD(P)H dehydrogenase enzyme homologous to the peripheral membrane NADH dehydrogenase in yeast, plants and fungi was identified in P. falciparum genome. These alternative NADH dehydrogenases of mitochondrial membrane are insensitive to rotenone, an inhibitor of complex I [1]. The presence of oxidation of exogenous NADH and its insensitivity to rotenone has been experimentally shown in P. falciparum and P. yoelii yoelii. This confirms the presence of alternative NADH dehydrogenase in these species [2, 3, 4]. The analysis of T. gondii genome has showed that there are two NAD(P)H dehydrogenases that are orthologous to the Plasmodium alternative NAD(P)H dehydrogenase. The inhibition of T. gondii NAD(P)H dehydrogenase with 1-hydroxy-2-dodecyl-4(1H)quinolone has led to the collapse of mitochondrial inner membrane potential and depletion of ATP [5] suggesting the importance of this enzyme in mitochondrial electron transport and its role in ATP production. In addition, studies have suggested that both the isoforms of NADH dehydrogenase are essential for the growth of T. gondii and even single knockout mutants displayed a decreased replication rate and also decreased mitochondrial membrane potential [6].
The analysis of the genome of T. gondii shows the presence of only two subunits of succinate dehydrogenase (flavoprotein subunit and iron-sulphur protein subunits). The orthologs of the membrane anchor subunits have not been identified in the T. gondii genome. It was also the case with P. falciparum genome. Purification and molecular characterisation of the succinate dehydrogenase in P. falciparum has identified the above mentioned two subunits (flavoprotein subunit and iron-sulphur protein subunits) and demonstrated significant activity. It is also suggested that this enzyme may be a peripheral complex [4, 7, 8]. The complex III of P. falciparum and T. gondii are similar to mammalian enzymes. The mammalian complex III inhibitors such as myxothiazol and antimycin A can inhibit Plasmodium complex III activity [4]. The differences in the ubiquinol binding regions of Plasmodium cytochrome b to the mammalian protein has enabled the use of atovaquone as anti-malarial. Its action in complex III was confirmed by the study showing the resistance to atovoquone in malarial parasites with mutations in the ubiquinol binding domains of cytochrome b [9]. The use of related drugs to treat East coast fever, an infection of another apicomplexan, Theileria parva [10] may suggest the conservation of ubiquinol binding domain of cytochrome b across all apicomplexan species including Toxoplasma.
The analysis of Toxoplasma genome has led to identification of two subunits of Cox2, the accessory protein Cox4 and the assembly proteins Cox10, Cox11, Cox12, Cox15, Cox17 and Cox19. The orthologs of all these genes are present in the P. falciparum genome (PlasmoDB/MPMP). The Cox1 and Cox3 are present in the mitochondrial genome which has been reported in P. falciparum and P. yoelii [11, 12] . The Plasmodium mitochondrial genome available in PlasmoDB also possess the genes for Cox1 and Cox3 and reconstructed in MPMP pathway. The activity of Cox complex has been evident from the study in the malaria parasite P. berghei [13].
The genomes of both P. falciparum and T. gondii possess the genes for all the F1 subunits and the Fo-c subunit (proteolipid subunit). The genes for Fo-a and Fo-b are not identified in these species [4, 10]. It has been demonstrated in intra-erythrocytic stages of P. falciparum that electron transport chain does not play a role in ATP synthesis and it is only important for regeneration of ubiquinone as an electron acceptor for dihydroorotate dehydrogenase. It has also been proposed that the hydrolysis of ATP by matrix localised ATP synthase and transport of ADP for ATP will generate net negative charge and establishes membrane potential [14]. Although Fo-a and Fo-b subunits of ATP synthase are also missing in T. gondii gene models, it has been demonstrated that electron transport chain mediated generation of ATP is essential for T. gondii. The 30% reduction of ATP levels with inhibition of NAD(P)H dehydrogenase with 1-hydroxy-2-dodecyl-4(1H)quinolone within one hour and 70% reduction within 24 hours, 70% reduction in ATP levels with Fo subunit inhibitor oligomycin and oligomycin leading to stabilisation of membrane potential in the presence of 1-hydroxy-2-dodecyl-4(1H)quinolone suggests the importance of Fo subunits of ATP synthase. This also suggests the importance of electron transport and oxidative phosphorylation in ATP generation in T. gondii. These differences in electron transport chain might have been due to the differences in life styles of Plasmodium and Toxoplasma [5]. In addition, the mitochondrial respiratory chain has also been proved to be essential in Plasmodium yoeli as the inhibition of electron transport and mitochondrial depolarization with atovaquone treatment caused cellular damage and death [15]. The same effect was also observed with atovaquone in T. gondii [16]. All these evidence suggest that the respiratory chain and oxidative phosphorylation are functional in apicomplexans T. gondii and Plasmodium species, although the pathway differs in several aspects from that of the hosts [17].

Sources and fates of metabolites:
- substrate Malate, from Tricarboxylic acid (TCA) cycle
- product Oxaloacetate, used in Tricarboxylic acid (TCA) cycle
- substrate L-dihydroorotate, from Pyrimidine metabolism
- product Orotate, used in Pyrimidine metabolism
- substrate Succinate, from Tricarboxylic acid (TCA) cycle
- product Fumarate, used in Tricarboxylic acid (TCA) cycle
